PD 166285
organism not stated, Comparative Toxicogenomics Database, MeSH C109647

PD 166285 results in decreased activity of protein:
- FGF2 (PMID 25426952)
